Proposed mechanism of AS-IV-induced melanogenesis
Astragaloside IV Enhances Melanogenesis via the AhR-Dependent AKT/GSK-3β/β-Catenin Pathway in Normal Human Epidermal Melanocytes. Baoyi Liu, et al. Evid Based Complement Alternat Med. 2020;2020:8838656. PMC7755484, F7

A proposed mechanism of AS-IV-induced melanogenesis. Astragaloside IV activates AhR, which then induces the phosphorylation of AKT and GSK-3β to promote β-catenin nuclear translocation. β-Catenin binds the promoter of the MITF gene to increase MITF transcription and subsequently upregulates TYR, TRP-1, and TRP-2 expressions and ultimately stimulates the melanin synthesis.

Automatic matches of the figure's words to Homo sapiens gene names (unchecked): AHR, TYRP1, CTNNB1, MITF
